trifluridine tipiracil drug combination
Homo sapiens, Comparative Toxicogenomics Database, MeSH C000613803

Effects on cell and tissue processes:
- trifluridine tipiracil drug combination results in increased cell death (PMID 19816940)
- trifluridine tipiracil drug combination results in decreased cell population proliferation (PMID 19816940)
